MIR1 (SGD:S000003838)
GO-CAM causal activity model. Organism: Saccharomyces cerevisiae S288C.

Annotated activities:
- MIR1 acts in phosphate ion transmembrane transport [PMID 9099701]
- MIR1 has phosphate transmembrane transporter activity [PMID 9099701]
Other statements:
- MIR1 (located in mitochondrial inner membrane) [PMID 8245029]
- MIR1 (located in mitochondrion) [PMID 16823961]